TELO2
Type: protein
Organism: Homo sapiens
Identifier: Q9Y4R8
Protein name: Telomere length regulation protein TEL2 homolog

Targets:
TELO2 stabilizes mTORC1 (complex) by binding. PMID 20427287
TELO2 stabilizes mTORC2 (complex) by binding. PMID 20427287